small nucleolar RNA SNORD125
KEGG ortholog K27140
Symbol: SNORD125

[Genes in model organisms]
Homo sapiens (human): SNORD125
Mus musculus (house mouse): Gm24958
Rattus norvegicus (rat): Snord125
